Causal activity model. Organism: Homo sapiens.

1. ubiquitin ligase activator activity, enabled by PEX12 [direct assay: PMID 24662292]
   input: PEX10 [PMID 24662292]
   occurs in: peroxisomal membrane [PMID 9090384]
   part of: protein polyubiquitination (part of proteasome-mediated ubiquitin-dependent protein catabolic process (part of protein quality control for misfolded or incompletely synthesized proteins)) [PMID 24662292]
   directly positively regulates (+) step 2 (PEX10 ubiquitin protein ligase activity) [direct assay: PMID 24662292]

2. ubiquitin protein ligase activity, enabled by PEX10 [direct assay: PMID 24662292]
   input: PEX5 [PMID 24662292]
   occurs in: peroxisomal membrane [PMID 9090384]
   part of: protein polyubiquitination (part of proteasome-mediated ubiquitin-dependent protein catabolic process (part of protein quality control for misfolded or incompletely synthesized proteins)) [PMID 24662292]

Gene products: PEX10, PEX12, PEX5

Model: Quality control leading to polyubiquitination and degradation of PEX5 receptor by PEX10 and PEX12 when PEX5 recycling is compromised (Human)